Pathway figure: Evolving role of T-bet in resistance to infection
Paper: The evolving role of T-bet in resistance to infection. Gretchen Harms Pritchard, et al. Nat Rev Immunol. ;19(6):398-410. PMC7272213, Fig. 3 |
Automatic matches of the figure's words to Homo sapiens gene names (unchecked): TBX21, CD4, CD8A, CD8B, ICE2, IFNG, IFNGR1

Caption: a | Pathogens such as Leishmania major are specialized to survive and replicate inside the phagolysosomal system. Microbial antigens at these sites drive the development of MHC class II-restricted T-bet-dependent CD4+ T cells, and the production of IFNγ by these cells is the dominant pathway that mediates parasite control. b | The ability to escape from the phagolysosomal system into the cytosol of host cells provides a mechanism for Listeria monocytogenes to avoid killing, but in this compartment, bacterial antigens are readily presented to MHC class I-restricted CD8+ T cells. In addition, innate responses mediated by natural killer (NK) cells also contribute to the production of IFNγ. c | Toxoplasma gondii replicates in a unique parasitophorous vacuole that does not fuse with the lysosomal compartment but fully engages innate and adaptive production of IFNγ. While the ability to generate parasite-specific CD4+ T cells is partially dependent on T-bet, the magnitude of the NK cell and CD8+ cell response appears intact in the absence of T-bet.
